Automatic matches of the figure's words to Homo sapiens gene names (unchecked): SMAD2, SMAD3, CAV1

Caption: TGF-β1 activates the cell surface TGF-β receptor(s) complex that leads to rapid activation of the canonical SMAD pathway as well as the SMAD-independent p38 MAPK pathway. Activation of the SMAD pathway is required for the induction of a cellular program of growth-arrest and myofibroblast differentiation. In contrast, activation of the p38 MAPK pathway, independently of SMAD2/3, is required the down-regulation of Cav-1 by TGF-β1. Down-regulation of Cav-1 by TGF-β1 “primes” differentiated myofibroblasts for enhanced proliferative responses to mitogens and resistance to apoptosis. These divergent TGF-β signaling pathways may explain, in part, the contextual effects of TGF-β1 as both a growth-inhibitor and –promoter on the same target (mesenchymal) cells.
Paper: SMAD-Independent Down-Regulation of Caveolin-1 by TGF-β: Effects on Proliferation and Survival of Myofibroblasts. Yan Y. Sanders, et al. PLoS One. 2015;10(2):e0116995. PMC4319960, F7
Pathway figure: SMAD-Independent Down-Regulation of Caveolin-1 by TGFB: Effects on Proliferation and Survival of Myofibroblasts
